dl (dorsal) (part 2 of 3)
Drosophila melanogaster, DroID transcription factor to gene interactions

Targets from modENCODE-24-JAN-11, continued:
sky, mora, CG31122, Ufm1, smog, Rab3-GAP, CG12576, CG6231, GC, Tmep, CG32095, temp, CG2200, mtDNA-helicase, Fdh, Zmynd8, CG6429, CG8777, CG32795, CG3631, Nup188, l(1)10Bb, CG1486, CG14561, xit,
sip3, Ak3, CG13334, MnM, CG13000, Archease, veil, CAH3, CBP, robo2, fipi, MED17, E5, CG4174, Vang, CG17124, Ada, Aef1, Dpm1, Pez, Lsp2, Vps33B, Herp, CG13177, CG11722,
Septin5, Arc42, TfIIFbeta, CG6321, CG43163, CG14818, hbn, wge, CG5346, Ars2, Rcd2, beta-Man, CG5721, ASPP, CG3740, nudE, CG12974, CG17068, CG12112, E(spl)m8-HLH, per, Pfdn6, Atg16, ubl, Vps37B,
CG6230, Pmm2, ND-B14.5A, Synd, CG34417, Tig, CG3107, CG9044, gogo, CG33679, CG15118, S6kII, nsl1, Ube3a, Rpp14b, D19A, Efr, Arpc3A, Mapmodulin, CG6980, CG17264, drpr, Sirt1, CG5543, nSMase,
Crag, MCU, Ipo9, Bmcp, ABCB7, sbr, Arl2, Ptr, FBgn0016700, SelG, CG6184, ome, Lztr1, CG10734, Prp8, Sgt, FBgn0035707, Pif1A, E(z), VhaM9.7-b, CG31678, CG5276, D12, Gclm, Csl4,
CG12118, Cth, Pngl, klg, mRpS18C, CG14610, CG30095, Galphaq, capt, Cyp6u1, Obp99b, Nep3, SCAR, Zip102B, HP1c, CG8468, EDTP, CG5194, lmd, spn-A, Rab6, CG11085, Hsp22, RpL10Ab, Pif1,
Coprox, RpL23A, CG3008, CG4025, Art8, CG11882, toc, CIA30, CG14803, gkt, RpS25, Pex11c, Grip75, abo, CG9330, dysf, twr, mei-S332, CG8034, Sbp2, CG5003, PolZ2, sra, Rbfox1, ZnT41F,
FBgn0033342, parvin, dikar, grsm, cl, Ero1L, Top3alpha, CHMP2B, CG6785, CG11986, Sur-8, PolD2, BI-1, Sec31, Tsp42Ea, Prosalpha7, Nup43, lolal, atl, Caf1-55, ERR, thoc7, VhaM9.7-a, PolA2, Sf3b6,
dco, Neos, RpL8, CG4042, janB, CG32276, chic, ArgRS, mAcon1, CG14853, Sec8, CG15696, Traf6, CG8067, CG15602, Ppt2, CG5445, Tsp26A, Slc25A46a, CG11360, CG34183, CG9626, Cpsf160, udd, Pus10,
Rs1, CG2931, Agpat4, CG31347, SsRbeta, colt, CG10859, CG33262, Saf6, blp, Rab40, CG4101, Syx13, cad, CG5916, lama, Sec10, Tbc1d15-17, Gs1, Plzf, CG18549, oaf, CG7523, Nup98-96, OtopLa,
Z600, HipHop, NdufA3, Akap200, CG34296, gus, mRpS35, CG4239, CG8369, SLC5A11, PHDP, cib, Alg9, raskol, Tom70, Mgtor, Nazo, lqf, CG6665, bap, AlaRS-m, Polr2F, Rbp1, Dys, mei-41,
Ndc1, Prosbeta2, CG14969, Cyp1, CG6428, CG17019, CG1416, Osi17, CG3226, Set, CG3732, Boot, Reps, bam, Acat1, CG15642, BRWD3, CG31789, jar, Cerk, pdgy, CG42233, Npc1a, CG7326, FBgn0032906,
Neb-cGP, Rbp1-like, DCAF12, Vsx2, RabX6, obe, CG10333, PNUTS, CG2182, Ref1, Acyp2, CycT, CG8036, CG11110, CG15012, dap, CG11170, asp, Prosalpha4T1, Scm, Sbf, MED10, Dhx15, Gr59f, out,
Alh, metro, lwr, CtsL1, DEF8, yki, CrebA, pcs, pn, Capr, CG33932, Pus1, COX7AL, kst, APC4, 128up, twz, GatC, CG7239, Pepck2, be, Vha68-1, Dredd, clu, Ns2,
dnt, ovo, Ehbp1, mRpS22, mRpS14, Hcf, CG10338, IntS11, PGRP-LC, CG11378, Dpit47, CG3358, MSBP, frc, sr, Pfdn5, Hsepi, spartin, His3.3A, lawc, Pde11, RpS3, NetB, CG8372, oc,
wkd, bc10, CG18507, CG42327, CG13933, CG31516, CG15922, Alg12, Tmtc4, Cul2, garz, Parg, Rab39, cv-2, Vps45, Tsen34, Acox57D-p, Sec61alpha, Nuf2, Sil1, ND-49, CG30323, TM4SF, Exo70, CG30287,
flap, CG6136, CG12012, bgm, MED30, CR10102, CG33228, RapGAP1, HEATR2, Khc, Task6, nrm, CG9514, vimar, spen, BomT2, mTor, CG34149, Bacc, Chmp1, Lpt, Bap60, Jon25Bi, Syb, Orc6,
Tk, Oseg1, CG34367, PIG-M, Rph, tzn, Sk1, bru2, CG13216, CG14630, CG14618, CG33463, skd, Abcd3, CycA, IntS1, mus101, mRpL54, Traf4, CG14926, scrib, BtbVII, NC2alpha, Dhc64C, CG8944,
Cp110, Nprl3, repo, BOD1, CG18048, Mdr49, phr6-4, Vps13D, Kr-h1, TBC1d7, Fer1, sloth1, CG5180, CG7101, CG1910, Rfx, CG31642, pkaap, sprt, CG7824, RpS9, Sema2b, Srg3, Sirup, robl,
insc, Clic, FER, RpL7A, AP-1gamma, Got1, ATP6AP2, Cdc27, Dtwd2, CG12608, SCCRO4, tadr, p24-1, CG33203, CG13228, Tao, bwa, CG17754, Rint1, Srlp, CG5569, Cortactin, dsd, Atg17, odd,
Zw10, escl, Mettl14, CG42637, CG31125, Gpdh1, RpS20, RpS6, upd3, CG3308, l(2)09851, CG10376, ball, ken, CG10337, Bili, CG5731, CG6191, eIF4G2, MESK2, CG12219, betaggt-I, SCCRO3, mad2, Os-C,
CG30178, Sld5, fz2, Sec5, CG7483, hop, rib, NC2beta, CG10713, mfr, Mccc2, CG9932, CG34132, Pi4KIIIalpha, CG12725, CenB1A, Boh2, CG4768, nwk, EMC1, CG7778, CG1888, CG5359, CG15317, Adk3,
rg, Dyb, pbl, inv, CG8043, dah, scra, bbx, Pi3K68D, Alg13, hppy, CG7544, ru, sti, a10, Trmt61, dar1, FBgn0015393, sav, CG14671, Kr-h2, CG4278, sli, nopo, Syn2,
wuho, Polr1B, Osbp, Tmem18, Fili, Usf, PNPase, Cdc6, Dnz1, l(3)73Ah, CG34012, Cypl, FBgn0262742, CG3021, CG3927, nst, alpha-Spec, tinc, Pepck1, GIIIspla2, ATPsynB, Adar, Hrs, CG7582, Cul3,
ca, Fbxl7, crim, Zdhhc8, CG6966, CG4291, fzr, how, CG31710, prtp, CG14835, CG13428, CG15019, Coq4, CG14104, Cdk1, CG7849, Rca1, lncRNA:CR13130, gudu, mTTF, CG7992, Cat, Mgat2, CG15160,
COX4, shf, CG3434, CG32809, Rbf, Pgant6, CG2641, CG15375, Asciz, RpS28a, CG1671, CG43102, CG30100, Prosalpha4, muskelin, Agpat3, FBgn0260388, CG16888, dock, Cont, Nubp2, CG13364, Sps1, DCTN4-p62, Nubpl,
AQP, Ets97D, CG8360, THADA, CG3700, Pmi, eIF3h, vnd, CG15706, Sdc, mRpL40, Tudor-SN, FBgn0051235, CG3744, l(2)k10201, mip120, Dis3l2, CG15386, vih, RnrS, CG10747, CG7484, CG14442, Rbpn-5, CG10307,
mTerf3, CG16815, mdu, Hand, BNIP3, ohgt, CG11357, CG3984, SC35, comt, GstE8, Rai1, nclb, CG8841, Stt3A, CG4743, Srp14, CG11145, kis, FBgn0260460, RalGPS, Prosbeta6, Xxylt, CG4294, CG33506,
Cmpk, Dso2, CG10694, Fim, CG15071, AhcyL2, goe, RpL40, CG7407, CG14050, CG14352, CG14711, mts, FBgn0021818, ave, mei-38, otu, Nop10, qtc, CG13427, CG15514, CG10445, CG9331, Tl, lin-52,
Zasp66, CG31809, CG14613, spidey, CG12744, CG6083, CG13653, ENGase, CG11504, CG13185, wapl, Boh1, dmrt11E, CG7110, Art4, CG31457, Nmnat, CG33217, indra, pigs, pen-2, CG7966, CG2100, CG14891, Scox,
Cf2, cv, CG31698, Nlp, Sec15, CG4678, Spn42Da, Targ2, CG42272, DppIII, CG9436, CG10171, CG11590, CG8419, Atg4b, Atg18a, CG11777, Rab7, CG42673, Polr1F, gem, NKAIN, FBgn0031912, Cap-D3, CG9171,
CG4004, Six4, Best2, sdk, CG7220, FBgn0000409, CG9003, Ibf2, CG9406, CG42542, ND-B16.6, Jhbp1, yellow-e2, CG9399, SCaMC, DhpD, Elba2, Diap1, CG3609, fs(1)M3, scw, her, SecS, OtopLc, CG42676,
Adgf-A2, Ho, egr, H2.0, CG18304, nes, Ogdh, Vdup1, Cyp9f2, CG30016, brp, CG8405, CG3842, qsm, sd, Pka-R1, CG7222, VhaAC39-2, RpL37-1, Doa, Zip71B, SH3PX1, CG32066, FBgn0261548, CG1764,
CG42271, FBgn0050007, tna, 5PtaseI, Alp12, Nsun2, CG4570, unc-5, coro, FBgn0031842, Gr97a, Lsd-2, CG8149, stg, CG12877, CG5355, CG9951, ntc, Dd, PGAP5, Dus4, Prosalpha6, Prp18, CG4593, Sik2,
Cmtr1, p115, Trl, vsg, tra2, mRpL2, l(3)72Dn, corn, EMC6, dpn, Orc4, CG4049, CG5910, CG1090, Rassf, Hyls1, Remo, CG31251, mtTFB2, Coq8, CG33704, CG3065, CG8188, angel, CG6656,
rod, CG1703, CG5776, Elal, PIP82, CG5323, Sirt4, Coq2, CG34199, Ubc6, CG4617, FBgn0025683, CG4074, CG42518, ey, Alk, ana1, mRpL47, CG10973, CG30094, bnb, CG14220, Art2, FBgn0033465, CG10467,
TTLL4A, Rpp20, Tsp86D, Rgk1, Sry-delta, Rim2, Sem1, Panx, CG14805, CG15128, mRpS21, CG1544, Ssb-c31a, Snx3, tin, CG11885, Mpv17, CG34194, Usp5, sala, jumu, Vti1a, kibra, Polr3G, lin,
eIF2Bbeta, Rab5, p53, CG34263, Rcd5, FBgn0260441, sm, Sap130, sog, Syngr, Sirt7, FBgn0034133, nub, CG14174, tsl, CG14427, Mvk, CG13926, Vrp1, su(Hw), Baldspot, fus, CG9646, cno, Corin,
Elp4, Ziz, CG32052, mei-217, Mps1, msn, ro, CG12851, skl, FBgn0001981, CG9917, tap, CG6847, AstC-R1, jing, Bicra, Miro, kat80, bocks, a, ND-B8, CG3808, mRpL16, Nap1, vers,
CG34290, tweek, SpdS, Su(var)3-3, eve, Cpes, CG1847, obst-A, Cht7, CG11382, CG2126, ed, Hinfp, Xpac, ana2, Cph, CG9992, D2hgdh, CycB, FBgn0037636, Gr5a, PIG-T, CCT6, CG7369, Rcd1,
Axs, DJ-1alpha, CG10934, CG15027, CG10731, Hr39, lig, bark, eIF4E6, CG11417, CG31917, opm, Taz, Nop60B, CG1307, CG5214, bbg, Kcmf1, CG9154, casp, Mnn1, dmt, Papst2, heph, msps,
CG9008, vig, Ranbp16, Mon1, CG32313, CG12093, Swip-1, CG6044, upSET, Ugt35D1, CG14451, pot, Urod, CG34298, MICU1, HDAC4, agt, shams, SMC2, kek5, ND-B22, RpS24, CG13204, CG2617, Rab2,
Ahcy, msi, Frl, Smu1, CG32369, Stam, CG30392, hay, CG34195, CG8306, CG10674, Galt, EndoGI, Trmt112, CG15601, CG6574, unc-104, tll, mxt, mbo, ldbr, emc, CG2224, Gr47b, mip130,
Sos, CG8858, CG18081, EcR, RhoGAP1A, CG8031, CG1958, Rbcn-3B, MAN1, Drp1, CG9784, CG2993, ND-MLRQ, GluProRS, epsilonCOP, FBgn0001974, sif, lab, CASK, Shawn, RpS15Aa, FBgn0259247, Uba4, CG1806, Cog6,
CG9953, GstS1, CdGAPr, FBgn0041203, Ulp1, Lpin, Vps50, ltl, Tnpo-SR, Rpn9, Gba1b, loaf, hebe, Sec61gamma, FAM21, Cen, Lim3, Set8, CG2260, CG31717, BubR1, dgt2, CG9098, stet, CG9967,
ppk29, CG5793, CG31957, dia, CG10209, CG8668, CG31223, FBgn0086899, Zw, CG31279, dos, CG9281, Suv3, BicD, Dfd, Cog7, CG14767, CARPA, CG9536, Syx17, mRpL12, mdy, CG17127, Khc-73, Pka-R2,
Tab2, ems, CSN6, CG1421, CG8202, Pbp49, CG15117, SK, CG17816, sfl, CG13287, Acp26Ab, bur, HP1D3csd, Nf-YB, Fatp3, AANATL4, bgcn, Snapin, CG12170, Arts, Trpml, CG34008, CG4022, CG15456,
alpha-Est10, CG3942, Ubc7, CycD, RpS13, Dysb, FucT6, Pdp, CG30373, Vlet, rt, Ost48, Use1, CG3698, CLS, Ir60b, gish, CG31064, CG7126, shep, rau, Npc2a, CG12375, CG7914, CG2540,
SERCA, CG3663, Spt3, stc, Pxt, CG9855, CG5382, tHMG1, sgll, Nrg, glec, Atg14, CG6724, Tango2, nmdyn-D7, Taf1, CG10737, anne, DIP-theta, CG32240, CG10927, Glys, CG10584, Nplp4, CG4622,
Keap1, Spt7, CG13917, Gpo1, bsd, mon2, CG13742, Polr2C, Rfk, tamo, Akt, Setx, bai, Dyro, CG7565, pr, CG34316, mst, Sirt6, CG8745, cmpy, Eip63E, CG6511, CG10055, Atxn7,
Bka, Spag1, Vhl, CG12728, CG31301, CG13423, Son, Spn, RpL38, Svip, CG6178, Chi, CG10383, fz4, Skel, Ank2, Fib, Fer2, flw, DnaJ-60, gsb-n, CG13344, Usp10, FBgn0259704, Fer2LCH,
brm, CG32195, Atg101, CG34404, Gycalpha99B, foi, robo1, CG4942, l(2)k01209, btz, PPP1R15, FBgn0036999, CG7546, CG11791, Inos, Axn, zuc, RhoGAP15B, Pp1alpha-96A, CG30105, CG1971, Ndfip, nullo, Ugalt, FBgn0022246,
CG31715, RpS21, amd, Tnpo, DNAlig1, AP-2alpha, Marcal1, Ttc7, CG3651, CG1273, CG11095, VhaM9.7-c, FeCH, yata, Ubqn, abs, FBgn0265434, CG6765, CG4456, sn, CG5339, Sting, INPP5E, eIF3b, CG6094,
Sbds, Trs31, Peritrophin-A, CG9222, CG7691, CG33928, CG3165, Yip1d1, east, Nmdar1, Toll-7, pxb, MetRS-m, CG32365, hdm, Mob2, Non2, mRpS25, Rpn8, Moca-cyp, Sec16, CG1943, Pdcd4, Fibp, CG4455,
CG6689, pita, Pdha, Alg7, CG9853, sdt, CG4119, CG14710, FBgn0032915, lgs, CG2854, Zir, CG7655, Rab30, CG16985, CG32772, Cse1, CG7789, Rpn2, Mbs, FBgn0262720, beta3GalTII, Atx-1, Dark, Mtr3,
l(3)87Df, Polr2I, CG33514, cold, M1BP, CG14074, Drep2, Psc, dac, Fancm, Nep1, CG13123, eco, Glut4EF, CG32202, Hydr1, PIG-A, cutlet, rdgBbeta, CG33672, Nmd3, CG4194, CG2608, Galphai, GlcAT-P,
MRP, rpk, Desat1, shg, pyd3, feo, CG34214, CG32483, Fsn, CG8671, tipE, CG10151, Sk2, CG5235, Iml1, ScsbetaA, Mink, Hsc20, stai, CG34136, Ptpmeg, sca, Dab, CG3918, CG9467,
PhKgamma, dati, Nop56, CG5377, CG18809, tra, CG9577, Tbcc, Arp3, LManII, CG31523, beat-VI, eIF5, mthl1, Gapvd1, Rpn12, Nipped-A, bmm, CG3909, PAN3, Nek2, sas, Etl1, Det, HP4,
Ctr9, Fam92, ldd, CycY, pes, slx1, CG11560, CG9776, CCT1, CG1636, RagC-D, CG2691, Grasp65, mof, Rad9, fwe, loj, CG8401, betaCOP, CG3032, Sec63, rudhira, tud, ATP7, amos,
CG1785, Rich, FoxK, CG18749, tsu, LTV1, pyx, CG3091, ND-MNLL, CG17249, Art7, FBgn0003732, DIP-epsilon, dx, tacc, TfIIFalpha, CG12343, CG9175, CG14321, chb, Argk1, M6, Su(var)205, alpha-Est5, CG15312,
CG30091, l(1)sc, Snr1, Sc2, Rtc1, CG1513, CG42371, Rdh1, Roe1, Hsc70-3, Ccm3, dpr16, Rrp1, Taf3, Bet1, tal-2A, CG10038, not, Fadd, gol, CG13217, Nadk1a, CG3713, egh, FBgn0038891,
siz, Idh3g, Tailor, Mrm2, Tet, CG8531, CG10005, CG5281, RpL39, Ciao1, Kpc1, Usp20-33, Mtap, Pih1D1, PpN58A, dre4, FBgn0024977, CG10979, CG17059, exu, CG14834, Prx6b, Tim10, CG10874, Oatp26F,
Reg-5, mud, CycH, Vha16-1, DnaJ-H, gprs, insv, CG8237, Tango6, svr, Cdc14, aurA, Hmu, RpL36, ORMDL, Spx, CG5746, FBgn0031464, uif, mgr, Klp64D, NfI, RhoGAPp190, Pp2B-14D, Tif-IA,
PCID2, geko, Decay, CG9706, Kdm4B, Fas3, Atg5, cnn, AGO1, scaf, Elp1, Secp43, CG16972, Spindly, kune, CG8323, Ing5, pcm, CG2246, woc, Pfrx, Scr, Tmem131, pum, Srp68,
CG7611, hpo, OstDelta, brn, CG8300, Tsp42Ee, CG16896, Irp-1A, Mau2, cdi, idc, CG3430, CG13996, superdeath, Prp3, CG11698, trbl, Tbp, Vps26, AGBE, puml, MED27, ea, Cp190, FBgn0050497,
Gcn2, Or85f, Nacalpha, Cdk9, tsg, CG11694, or, CG12096, kni, Fem-1, CG9667, myo, Past1, CG31313, Vha100-1, CG5500, hep, VhaM9.7-d, CG12768, CG8414, Vps11, Crk, Trf, IntS2, dsh,
CG5167, mbf1, Myb, Ctr1B, FBgn0036998, pho, CG33108, Rrp5, wash, dgt3, san, Nf1, Pkn, CG14441, CG34126, CG4502, krz, CG5498, HmgZ, CG5004, lov, ZIPIC, BomT3, CG13001, Mip,
park, Argk2, CG12493, Ucp4A, Sugb, Mulk, CG34348, Tsf2, CG4293, FBgn0038220, Gnptab, Srrm1, CG7137, Gug, CG9961, Hsp70Aa, Lamtor5, Tob, Fitm, CG5199, CG2519, Rap1, CG10576, CG7386, Shmt,
CG6497, Dbp45A, ItgaPS5, CG5726, Mtl, CG13609, vig2, eIF3j, slbo, asl, CG3253, sni, CG13667, CG4360, JMJD7, CG11294, Tmtc3, CG6983, CG42372, RasGAP1, CG31729, ND-B17.2, RpL17, Pdhb, Hip1,
FBgn0039450, CG9286, Nt5c, bel, Smyd3, CG42588, CG10646, CG31041, olf413, CG7208, Su(z)2, CG12581, CG18269, Hmgcl, CG7115, Chc, robls54B, Bap55, Ubx, wech, usp, CG33777, CG12024, CG4364, Arpc1,
Rrp45, Syx1A, atms, alphaCOP, z, CstF50, comm2, MBD-R2, CG4957, CG15358, eIF2A, CG8483, Spt5, CG34033, Arp1, CG7798, mRpL22, Cnx99A, MED9, SkpD, CG11035, Bcat, gammaTub37C, CG5131, HUWE1,
CG33494, Lrch, CG10939, ihog, alc, CG2116, Wsck, Tfb4, CG8635, CG17568, Ptp61F, CG16952, CG15818, Pask, moody, bou, CG15743, alpha-Man-Ia, mbl, Drsl3, CG11123, CanB, spdo, Vps20, Pgant7,
CG6701, Dap160, Mad, fal, Droj2, CG9948, Jon65Ai, mRpL13, p38c, Acer, Arl5, pygo, p38a, CG6867, eIF2D, CG4598, shv, fs(1)Yb, roh, Clc, Prp38, Setd3, CG43759, Spc25, CenG1A,
Rab18, dtn, TM9SF4, CG15760, mRpL15, CG6028, CG13970, CG13599, Ufl1, Vps60, CG11658, CG3149, Uch-L5, nonC, Faf2, CG12661, mRpL23, CG8765, mRpL3, CG42306, Taf2, Rad23, CG11069, snRNP-U1-70K, CG15435,
CG11839, Hs6st, CG30010, CG11779, hfw, Su(Tpl), CG11291, Alg1, Txl, Orp8, CG9416, FBgn0034496, CG9775, Spt, Atg9, Art3, Cln7, Cdc42, Nep2, Nt5a, Dhdds, CG13398, Ing3, CG12883, Rat1,
Cht6, CG10914, CG10375, btd, pan, Evi5, CG11597, SMSr, CG15891, CG9095, btn, Taf4, Chchd2, CG33136, Nup93-1, RhoGAP93B, CG30484, Alg14, cpb, CG34133, numb, cry, CG3961, eEF1alpha2, CG7745,
Med, Cdk12, FBgn0003888, CG11617, Arl4, CG2258, firl, Srp72, CG8010, ptc, Pvf3, ckn, wun, CG45105, dod, Ldsdh1, CG6961, CG8314, CG14947, CG13949, Dll, RpS4, CG9231, CG42540, CG31495,
Prp40, pch2, CG34386, Gbeta13F, CG6843, Liprin-beta, Pka-C3, for, CG7276, FBgn0051713, Nelf-E, CG13506, CG4911, beta-PheRS, CG3036, nuf, eIF2Bgamma, CG1146, CG11593, Dmtn, RpL35, CG7011, lace, CG1542, CG32447,
Rrp47, CG14995, CG32280, tty, CG12134, tei, CG1789, CG34423, CG8093, Acsl, Cyp4g1, Nepl8, Psi, Oamb, mRpS28, fd96Cb, CG2003, sxc, Dyrk2, AIF, FBXO11, stas, CG9393, Arfip, Notum,
ash2, beta'COP, CG5555, Lint-O, Smyd4-1, CG17002, ND-20L, dlp, Dph5, CG14186, FBgn0027885, Pgant5, Srp54k, CG16813, GstE11, alpha-Man-IIb, AsnRS, UQCR-6.4, wfs1, spirit, CREG, GlcAT-I, FBgn0005592, CG31751, Cbl,
mia, Ant2, Indy, Ubi-p63E, ex, tej, CG3894, CG7457, RabGGTb, eIF3a, CG17078, lectin-24Db, Orc5, Trs23, Atac2, app, CG5516, CG15877, CG5126, FBgn0036546, Spec2, CG44838, Polr1A, ergic53, CG4676,
CG15912, CG5191, Pi3K92E, CG7049, Edg84A, Rpn3, Gar1, CtBP, MYPT-75D, CG30395, CG31109, CG11247, His3.3B, CG1492, CG1598, Pkc98E, Smg5, CG3597, pths, lmgA, kirre, FoxP, RpL30, FBgn0002607, CG10147,
RhoGAP68F, CG8613, Sry-beta, CG7271, alphaTub84D, Sf3a1, l(2)k09022, Ubc10, fz3, t, ksr, eIF1A, Sf3b2, Dpck, MED31, msl-1, Pstk, Ir40a, Ipk1, Su(fu), Zcchc7, CG6712, noi, CG12402, jbug,
Btk, Polr1C, ACOX1, CG3191, CG32161, Nca, CG6791, Dlip2, Ugt302C1, Rad1, CG7646, Hr96, CG31441, CG11836, AhcyL1, CG4020, Fbw5, Bin1, Sfmbt, CG17328, Lcp9, Dlic, Sfxn1-3, CG15247, Atox1,
CkIalpha, Uggt, Daao1, ttv, scrt, FBgn0035002, scf, Lis-1, RpLP2, ATPsynbeta, Cip4, CSN8, Ctu2, Aprt, CG7920, CG10026, NdufV3, Zyx, iPLA2-VIA, GstO1, CG9254, CG14864, Alms1a, Ppat-Dpck, sced,
CG15446, CG1628, CG1622, Sema1a, MICAL-like, CG8142, Hr3, MTPAP, Wdr24, Dok, Atg4a, hig, mi, CG13771, unpg, Ctl2, pio, lncRNA:CR42862, SkpB, TAF1C-like, MBD-like, CG8366, YME1L, Cdc16, GLaz,
sigmar, CG10098, Gbeta76C, Marf, Psf1, Frmd5, eIF3l, mtgo, tx, Nrt, CG8064, CG13126, CG42788, Sox14, mars, Sema2a, pzg, wit, CG7102, CG14339, Ufsp1, CG4660, l(1)G0020, CG7766, mRpL30,
RpL37A, akirin, sgl, Ttc19, Klp67A, CG18011, CG32176, Ephrin, Phf5a, dgt4, SdhAL, CG31638, CG5828, CG11756, GEFmeso, AMPKalpha, Ets98B, fd96Ca, ninaB, pck, toe, Sfp70A4, CG11436, babos, CG33774,
ADD1, Nt5b, betaTub97EF, CG8187, CG6443, Uch, mesh, E(spl)malpha-BFM, CG6845, CG7272, CG10222, CG4927, Itpr, aos, Blos4, CG42568, Dhod, CG7156, Nuak, Mettl5, Galk, CG42488, CG15412, CG8642, SKIP,
Rev1, CG1324, conv, Rpn11, Cyt-c-d, endos, Pkc53E, fab1, Sce, RNF220, Surf4, UQCR-C2, CG8788, Hsdl2, BckdhA, tutl, tmod, fu, Cep164, CG16953, dmrt93B, Uba2, cpx, mGluR, CG16721,
CheA56a, HisCl1, Sys1, CG12010, Usp12-46, UGP, FoxL1, porin, Ret, NTPase, Hakai, Pop2, raw, CDase, CG1271, CG4558, CG6912, CG16989, Rop, BBS1, CG31140, Trap1, Prp4k, CG42747, CG11980,
CG7550, tal-3A, CG33474, zfh2, SmE, polybromo, Hr83, Syx8, Ankle2, CG42374, CG5880, Nipped-B, CG11975, CG14787, bol, CG17778, Cul5, mRpL19, Xpd, alphaSnap, CkIIalpha-i3, CG18404, CG9662, Spase22-23, Ets65A,
CG10068, ush, Cht11, mh, 5-HT2A, RpS28b, RIOK2, org-1, Hers, CG10365, CG7275, bcd, seq, Xrp1, Rdh, RIOK1, TppII, Pc, Sf3b3, T48, SIDL, IFT46, BORCS7, CG10035, jeb,
CG10581, CG2225, CG8728, TH1, eya, Clp, CG2909, CG34310, RpL32, CG9107, retm, wrd, CG34015, CG7168, CG8526, Btnd, CG13484, OXA1L, CG11723, CG6163, Tcs5, Zip99C, Sse, Blos3, RpL36A,
Spps, CG31915, CG5116, PCNA2, CG2930, CG3097, Unc50, PVRAP, Dph4, CG13252, Vps29, Vml, Vps13B, I-2, RhoGEF4, CG7460, CG13919, Frq1, Mtp, RpS23, sle, alpha-Est1, CG34021, FBgn0028665, sno,
gw, CG4036, CG31126, RpS3A, Fcp1, CG8051, Vav, CG17721, Fhos, FBgn0035411, cato, CG34224, lok, Hsp67Bc, mira, PQBP1, tgo, Tango11, SREBP, mdlc, prd, GluRS-m, pigeon, pasi2, Dus1,
CR11023, fray, CG6276, mlt, CG3823, CG4511, Spf30, CG8520, CG11226, CG6329, CG15459, CG30120, CG1701, wds, rnh1, fs(1)N, Ac76E, CG2991, TfIIA-L, Dolk, CG5611, mthl5, Mpcp2, FBgn0262735, CG2162,
RFeSP, phyl, Mrp5, CG42337, Prp6, Sin1, promL, PIG-O, CG3163, BCL7-like, CG30080, awd, eIF1, CG3817, CG1602, Pten, Ric, Tsp39D, Sirt2, vir-1, Pnn, Drat, NK7.1, Shal, CG4267
